EC 1.14.14.16: steroid 21-monooxygenase

Reaction catalysed:
- progesterone + reduced [NADPH--hemoprotein reductase] + O2 = 21-hydroxyprogesterone + oxidized [NADPH--hemoprotein reductase] + H2O + H(+)
- 17alpha-hydroxyprogesterone + reduced [NADPH--hemoprotein reductase] + O2 = 11-deoxycortisol + oxidized [NADPH--hemoprotein reductase] + H2O + H(+)
Other names: CYP21A2; cytochrome p450 XXIA1; steroid 21-hydroxylase
Comments:
- for the conversion of progesterone and 17alpha-hydroxyprogesterone to their respective 21-hydroxylated derivatives, 11-deoxycorticosterone and 11-deoxycortisol.
- Involved in the biosynthesis of the hormones aldosterone and cortisol.
- The electron donor is EC 1.6.2.4.
- Formerly EC 1.14.1.8, EC 1.14.99.10 and EC 1.99.1.11.
Class: Oxidoreductases (EC 1.-.-.-) > Acting on paired donors, with incorporation or reduction of molecular oxygen. The oxygen incorporated need not be derived from O2 (EC 1.14.-.-) > With reduced flavin or flavoprotein as one donor, and incorporation of one atom of oxygen (EC 1.14.14.-)
Rhea reactions: progesterone + reduced [NADPH--hemoprotein reductase] + O2 = 21-hydroxyprogesterone + oxidized [NADPH--hemoprotein reductase] + H2O + H(+) (RHEA:50304); 17alpha-hydroxyprogesterone + reduced [NADPH--hemoprotein reductase] + O2 = 11-deoxycortisol + oxidized [NADPH--hemoprotein reductase] + H2O + H(+) (RHEA:50308)
Cofactors recorded on its proteins: heme b (9)

Swiss-Prot proteins (9 in 9 organisms):
- Bos taurus (Bovine): CYP21 (P00191)
- Canis lupus (Gray wolf): CYP21 (Q2LCM1)
- Canis lupus familiaris (Dog) (Canis familiaris): CYP21 (Q8WNW0)
- Felis catus (Cat) (Felis silvestris catus): CYP21 (Q2LA60)
- Homo sapiens (Human): CYP21A2 (P08686)
- Lynx lynx (Eurasian lynx) (Felis lynx): CYP21 (Q2LA59)
- Mus musculus (Mouse): Cyp21 (P03940)
- Rattus norvegicus (Rat): Cyp21 (Q64562)
- Sus scrofa (Pig): CYP21 (P15540)
